Network: HMBS deficiency in heme biosynthesis
KEGG network element N00607, Homo sapiens
Type: Variant

Definition:
Gly -- ALAS1/2 >> ALAD >> HMBS*

Steps:
Step 1: Gly (Glycine) is processed by ALAS1/2 (ALAS1, ALAS2), then ALAD.
Step 2: The mutant HMBS* fails to act on the product of ALAD.

Variants:
* 3145v1 (HMBS*)  HMBS deficiency

Metabolites:
* Glycine (C00037)

Genes:
* ALAS1; 5'-aminolevulinate synthase 1 (GeneID 211)
* ALAS2; 5'-aminolevulinate synthase 2 (GeneID 212)
* ALAD; aminolevulinate dehydratase (GeneID 210)
* HMBS; hydroxymethylbilane synthase (GeneID 3145)

Network maps:
* Heme biosynthesis (nt06011)

Pathways:
* Porphyrin and chlorophyll metabolism (hsa00860)

Diseases:
* Porphyria (H01763)
* Hepatic porphyria (H00202)

References:
* Delfau MH et al. Two different point G to A mutations in exon 10 of the porphobilinogen deaminase gene are responsible for acute intermittent porphyria. J Clin Invest 86:1511-6 (1990) PMID:2243128
